Relations of Homo sapiens AIMP1 in PhosphoSitePlus, through Pathway Commons

AIMP1 has its phosphorylation controlled by MAPK8 [PMID 20510162, 21712546, 22617229, 23186163, 23312004, 23749302 and 4 more].